Enzyme: ERN1
Organism: Homo sapiens
Modification: phosphorylation
Protein name: Serine/threonine-protein kinase/endoribonuclease IRE1

Substrates and sites (the sources may list a subunit or partner of the modifying enzyme):
- ERN1: Tyr628 [PhosphoSite, RLIMS-P, SIGNOR; PMID 25968568]